Pathway figure: Shikimate pathway from 3-dehydroquinate to the aromatic amino acid tryptophan
Paper: Mycosporine-like amino acid and aromatic amino acid transcriptome response to UV and far-red light in the cyanobacterium Chlorogloeopsis fritschii PCC 6912. Carole A. Llewellyn, et al. Sci Rep. 2020;10:20638. PMC7693272, F5

Caption: Shikimate pathway from 3-dehydroquinate to the aromatic amino acid tryptophan. Pathway adapted and simplified from Maeda and Dudareva with overlay of log2 fold change (− 1.3 > log2 fold > 1.3 and p adj < 0.05) in regulation in C. fritschii PCC 6912 under both FR (red denotes upregulation, no downregulation for this pathway) and UV (blue denotes upregulation, pale blue downregulation). No significant change in regulation for other key enzymes including 5-enolpyruvylshikimate 3-phosphate synthase and chorismate synthase involved in conversion of shikimate to chorismate. No change in regulation from chorismate to tyrosine and phenylalanine.
